SR9243
Danio rerio, Comparative Toxicogenomics Database, MeSH C000602007

Interactions in context:
- SR9243 inhibits the reaction [[Copper Sulfate results in increased abundance of Copper] which results in increased expression of ACACA mRNA] (PMID 30336314)
- SR9243 inhibits the reaction [[Copper Sulfate results in increased abundance of Copper] which results in increased expression of DGAT1A mRNA] (PMID 30336314)
- SR9243 inhibits the reaction [[Copper Sulfate results in increased abundance of Copper] which results in increased activity of FASN protein] (PMID 30336314)
- SR9243 inhibits the reaction [[Copper Sulfate results in increased abundance of Copper] which results in increased expression of FASN mRNA] (PMID 30336314)
- SR9243 inhibits the reaction [[Copper Sulfate results in increased abundance of Copper] which results in increased activity of G6PD protein] (PMID 30336314)
- SR9243 inhibits the reaction [[Copper Sulfate results in increased abundance of Copper] which results in increased activity of IDH protein] (PMID 30336314)
- SR9243 inhibits the reaction [[Copper Sulfate results in increased abundance of Copper] which results in increased expression of IDH mRNA] (PMID 30336314)
- SR9243 inhibits the reaction [[Copper Sulfate results in increased abundance of Copper] which results in increased expression of MOGAT2 mRNA] (PMID 30336314)
- SR9243 inhibits the reaction [[Copper Sulfate results in increased abundance of Copper] which results in increased expression of MOGAT3A mRNA] (PMID 30336314)

Effects on cell and tissue processes:
- SR9243 inhibits the reaction [[Copper Sulfate results in increased abundance of Copper] which results in increased triglyceride biosynthetic process], in Hepatocytes, Cells, Cultured (PMID 30336314)
